AT2G40990, probable protein S-acyltransferase 2 (Arabidopsis thaliana)

Lipid-related gene in the LIPID MAPS Proteome Database (LMP011034). Gene ID 818699. UniProt O80685.

Synonyms: T3K9.24; T3K9_24
Alternate names: probable protein S-acyltransferase 2
EC Number: 2.3.1.225
Catalytic Activity: Palmitoyl-CoA + [protein]-L-cysteine = [protein]-S-palmitoyl-L-cysteine + CoA.
Function: Palmitoyl acyltransferase. {ECO:0000250}.
Similarity: Belongs to the DHHC palmitoyltransferase family. {ECO:0000305}.
Similarity: Contains 1 DHHC-type zinc finger. {ECO:0000255 PROSITE-ProRule:PRU00067}.
Subcellular Location: Cytoplasmic vesicle membrane {ECO:0000305}; Multi-pass membrane protein {ECO:0000305}.
Tissue Specificity: Expressed in flowers and pollen. {ECO:0000269 PubMed:22968831}.
GO function: protein-cysteine S-palmitoyltransferase activity (IEA); zinc ion binding (IEA)
GO component: cytoplasmic vesicle (IEA); integral component of membrane (IEA)
Domains: Zinc finger, DHHC-type, palmitoyltransferase